RHOT2 GTPase cycle

Organism: Homo sapiens
Source: Reactome R-HSA-9013419

This pathway catalogues guanine nucleotide exchange factors (GEFs) and effectors of RHOT2 (also known as MIRO-2). RHOT2 possesses a high intrinsic GTP-ase activity and does not require a GTPase activator protein (GAP) (Peters et al. 2018). No GDP dissociation inhibitors (GDIs) have been reported to interact with RHOT2. RHOT2 is a mitochondrial RHO GTPase. Like related RHOT1 (MIRO-1), RHOT2 localizes to the outer mitochondrial membrane. Similar to RHOT1, RHOT2 regulates mitochondrial movement by coupling mitochondria to kinesin and dynein motors that transport them along microtubules (Devine et al. 2016). RHOT2 is also localized to peroxisomes and it is involved in peroxisomal dynamics (Covill-Cooke et al. 2020).
References, PMID: 31894645, 30513825, 26707701

Parent pathway: Miro GTPase Cycle

Steps in order:

Reaction 1: RHOT2 GEFs activate RHOT2
Reaction: GTP [cytosol] + RHOT2:GDP [mitochondrial outer membrane] -> GDP [cytosol] + RHOT2:GTP [mitochondrial outer membrane]
Enzyme or catalyst: RAP1GDS1 [mitochondrial outer membrane], guanyl-nucleotide exchange factor activity
Based on studies in Drosophila, RAP1GDS1, an orthologue of Drosophila Vimar, is a mitochondrial outer membrane-bound atypical guanine nucleotide exchange factor (GEF) that activates mitochondria-associated atypical RHO GTPase RHOT2, an orthologue of Drosophila Miro, by catalyzing GDP to GTP exchange, resulting in formation of the active RHOT2:GTP complex (Ding et al. 2016).
Where:
  RHOT2:GDP = complex of RHOT2, GDP
  RHOT2:GTP = complex of RHOT2, GTP
References, PMID: 27716788
Followed by: step 3, step 2

Reaction 2: RHOT2 hydrolyzes GTP
Reaction: RHOT2:GTP [mitochondrial outer membrane] + H2O [cytosol] -> RHOT2:GDP [mitochondrial outer membrane] + Pi [cytosol]
Enzyme or catalyst: RHOT2:GTP [mitochondrial outer membrane], GTPase activity (EC 3.6.5.-)
RHOT2 (Miro2) possesses a high intrinsic GTPase activity and does not require a GTPase activator protein (GAP) to hydrolyze GTP (Peters et al. 2018).
References, PMID: 30513825

Reaction 3: RHOT2 binds effectors at the mitochondrial outer membrane
Reaction: RHOT2 effectors [cytosol] + RHOT2:GTP [mitochondrial outer membrane] -> RHOT2:GTP:RHOT2 effectors [mitochondrial outer membrane]
Active GTP-bound RHOT2 interacts with the following effectors:
MFN1 (Nemani et al. 2018)
MFN2 (Nemani et al. 2018)
MYO19 (Oeding et al. 2018; Bocanegra et al. 2020)
TRAK1 (Fransson et al. 2006)
TRAK2 (Fransson et al. 2006)
Where:
  RHOT2 effectors = any of MFN1, MFN2, MYO19, TRAK1, TRAK2
  RHOT2:GTP:RHOT2 effectors = complex of RHOT2 effectors, RHOT2:GTP
References, PMID: 29694881, 16630562, 30111583, 31479585

Members (7): MFN1, MFN2, MYO19, RAP1GDS1, RHOT2, TRAK1, TRAK2